EC 2.6.1.16: glutamine--fructose-6-phosphate transaminase (isomerizing)

Reaction catalysed:
- D-fructose 6-phosphate + L-glutamine = D-glucosamine 6-phosphate + L-glutamate
Other names: D-fructose-6-phosphate amidotransferase; GlcN6P synthase; glucosamine-6-phosphate isomerase (glutamine-forming); glucosamine-6-phosphate synthase; hexosephosphate aminotransferase; L-glutamine-D-fructose-6-phosphate amidotransferase
Comments:
- Although the overall reaction is that of a transferase, the mechanism involves the formation of ketimine between fructose 6-phosphate and a 6-amino group from a lysine residue at the active site, which is subsequently displaced by ammonia (transamidination).
- Formerly EC 5.3.1.19.
Class: Transferases (EC 2.-.-.-) > Transferring nitrogenous groups (EC 2.6.-.-) > Transaminases (EC 2.6.1.-)
Rhea reactions: D-fructose 6-phosphate + L-glutamine = D-glucosamine 6-phosphate + L-glutamate (RHEA:13237)
Pathways recorded on its proteins:
- Nucleotide-sugar biosynthesis; UDP-N-acetyl-alpha-D-glucosamine biosynthesis; alpha-D-glucosamine 6-phosphate from D-fructose 6-phosphate (18)

Swiss-Prot proteins (173 in 167 organisms):
- Acanthamoeba polyphaga mimivirus (APMV): MIMI_L619 (Q7T6X6)
- Acidithiobacillus ferridurans: glmS (Q56275)
- Acinetobacter baylyi (strain ATCC 33305 / BD413 / ADP1): glmS (Q6F6U8)
- Aeropyrum pernix (strain ATCC 700893 / DSM 11879 / JCM 9820 / NBRC 100138 / K1): glmS (Q9YCQ6)
- Agrobacterium fabrum (strain C58 / ATCC 33970) (Agrobacterium tumefaciens (strain C58)): glmS (Q8UEH1)
- Aliivibrio fischeri (strain ATCC 700601 / ES114) (Vibrio fischeri): glmS (Q5E279)
- Aquifex aeolicus (strain VF5): glmS (O66648)
- Arabidopsis thaliana (Mouse-ear cress): GFAT1 (Q9LIP9)
- Bacillus anthracis: glmS (Q81VN5)
- Bacillus cereus (strain ATCC 10987 / NRS 248): glmS (Q73F49)
- Bacillus cereus (strain ATCC 14579 / DSM 31 / CCUG 7414 / JCM 2152 / NBRC 15305 / NCIMB 9373 / NCTC 2599 / NRRL B-3711): glmS (Q81J01)
- Bacillus licheniformis (strain ATCC 14580 / DSM 13 / JCM 2505 / CCUG 7422 / NBRC 12200 / NCIMB 9375 / NCTC 10341 / NRRL NRS-1264 / Gibson 46): glmS (Q65P46)
- Bacillus spizizenii (strain ATCC 23059 / NRRL B-14472 / W23) (Bacillus subtilis subsp. spizizenii): glmS (E0U070)
- Bacillus subtilis (strain 168): glmS (P0CI73)
- Bacillus thuringiensis subsp. konkukian (strain 97-27): glmS (Q6HPL2)
- Bacteroides thetaiotaomicron (strain ATCC 29148 / DSM 2079 / JCM 5827 / CCUG 10774 / NCTC 10582 / VPI-5482 / E50): glmS (Q8AAB1)
- Bartonella henselae (strain ATCC 49882 / DSM 28221 / CCUG 30454 / Houston 1) (Rochalimaea henselae): glmS (Q6G322)
- Bartonella quintana (strain Toulouse) (Rochalimaea quintana): glmS (Q6FZH6)
- Bordetella bronchiseptica (strain ATCC BAA-588 / NCTC 13252 / RB50) (Alcaligenes bronchisepticus): glmS (Q7WE36)
- Bordetella parapertussis (strain 12822 / ATCC BAA-587 / NCTC 13253): glmS (Q7W334)
- Bordetella pertussis (strain Tohama I / ATCC BAA-589 / NCTC 13251): glmS (Q7VRZ3)
- Bos taurus (Bovine): GFPT2 (Q08DQ2)
- Bradyrhizobium diazoefficiens (strain JCM 10833 / BCRC 13528 / IAM 13628 / NBRC 14792 / USDA 110): glmS (P59362), nodM (P94323)
- Brucella abortus biovar 1 (strain 9-941): glmS (Q577Y1)
- Brucella melitensis biotype 1 (strain ATCC 23456 / CCUG 17765 / NCTC 10094 / 16M): glmS (Q8YC47)
- Brucella suis biovar 1 (strain 1330): glmS (Q8CY30)
- Buchnera aphidicola subsp. Acyrthosiphon pisum (strain APS) (Acyrthosiphon pisum symbiotic bacterium): glmS (P57138)
- Buchnera aphidicola subsp. Baizongia pistaciae (strain Bp): glmS (P59499)
- Buchnera aphidicola subsp. Schizaphis graminum (strain Sg): glmS (Q8KA75)
- Caldanaerobacter subterraneus subsp. tengcongensis (strain DSM 15242 / JCM 11007 / NBRC 100824 / MB4) (Thermoanaerobacter tengcongensis): glmS (Q8R841)
- Campylobacter jejuni subsp. jejuni serotype O:2 (strain ATCC 700819 / NCTC 11168): glmS (Q9PMT4)
- Candida albicans (strain SC5314 / ATCC MYA-2876) (Yeast): GFA1 (P53704)
- Caulobacter vibrioides (strain ATCC 19089 / CIP 103742 / CB 15) (Caulobacter crescentus): glmS (Q9ABV2)
- Chlamydia abortus (strain DSM 27085 / S26/3) (Chlamydophila abortus): glmS (Q5L589)
- Chlamydia caviae (strain ATCC VR-813 / DSM 19441 / 03DC25 / GPIC) (Chlamydophila caviae): glmS (Q821Z7)
- Chlamydia muridarum (strain MoPn / Nigg): glmS (Q9PLA4)
- Chlamydia pneumoniae (Chlamydophila pneumoniae): glmS (Q9Z6U0)
- Chlamydia trachomatis serovar D (strain ATCC VR-885 / DSM 19411 / UW-3/Cx): glmS (O84823)
- Chlorobaculum tepidum (strain ATCC 49652 / DSM 12025 / NBRC 103806 / TLS) (Chlorobium tepidum): glmS (Q8KG38)
- Clostridium acetobutylicum (strain ATCC 824 / DSM 792 / JCM 1419 / IAM 19013 / LMG 5710 / NBRC 13948 / NRRL B-527 / VKM B-1787 / 2291 / W): glmS (Q97MN6)
- Clostridium perfringens (strain 13 / Type A): glmS (Q8XHZ7)
- Clostridium tetani (strain Massachusetts / E88): glmS (Q890U2)
- Corynebacterium diphtheriae (strain ATCC 700971 / NCTC 13129 / Biotype gravis): glmS (Q6NG33)
- Corynebacterium efficiens (strain DSM 44549 / YS-314 / AJ 12310 / JCM 11189 / NBRC 100395): glmS (Q8FNH2)
- Corynebacterium glutamicum (strain ATCC 13032 / DSM 20300 / JCM 1318 / BCRC 11384 / CCUG 27702 / LMG 3730 / NBRC 12168 / NCIMB 10025 / NRRL B-2784 / 534): glmS (Q8NND3)
- Cyanidium caldarium (Red alga): glmS (O19908)
- Encephalitozoon cuniculi (strain GB-M1) (Microsporidian parasite): GFA1 (Q8SRI2)
- Escherichia coli (strain K12): glmS (P17169)
- Escherichia coli O157:H7: glmS (Q8XEG2)
- Escherichia coli O6:H1 (strain CFT073 / ATCC 700928 / UPEC): glmS (Q8FBT4)
- Francisella tularensis subsp. tularensis (strain SCHU S4 / Schu 4): glmS (Q5NHQ9)
- Fusobacterium nucleatum subsp. nucleatum (strain ATCC 25586 / DSM 15643 / BCRC 10681 / CIP 101130 / JCM 8532 / KCTC 2640 / LMG 13131 / VPI 4355): glmS (Q8RG65)
- Geobacillus kaustophilus (strain HTA426): glmS (Q5L3P0)
- Geobacter sulfurreducens (strain ATCC 51573 / DSM 12127 / PCA): glmS (Q74GH6)
- Gloeobacter violaceus (strain ATCC 29082 / PCC 7421): glmS (Q7NIG8)
- Gluconobacter oxydans (strain 621H) (Gluconobacter suboxydans): glmS (Q5FUY5)
- Haemophilus ducreyi (strain 35000HP / ATCC 700724): glmS (Q7VKK4)
- Haemophilus influenzae (strain ATCC 51907 / DSM 11121 / KW20 / Rd): glmS (P44708)
- Halalkalibacterium halodurans (strain ATCC BAA-125 / DSM 18197 / FERM 7344 / JCM 9153 / C-125) (Bacillus halodurans): glmS (Q9KG45)
- Halobacterium salinarum (strain ATCC 700922 / JCM 11081 / NRC-1) (Halobacterium halobium): glmS (Q9HT00)
- Helicobacter pylori (strain ATCC 700392 / 26695) (Campylobacter pylori): glmS (O26060)
- Helicobacter pylori (strain J99 / ATCC 700824) (Campylobacter pylori J99): glmS (Q9ZJ94)
- Homo sapiens (Human): GFPT1 (Q06210), GFPT2 (O94808)
- Idiomarina loihiensis (strain ATCC BAA-735 / DSM 15497 / L2-TR): glmS (Q5QZH5)
- Lactiplantibacillus plantarum (strain ATCC BAA-793 / NCIMB 8826 / WCFS1) (Lactobacillus plantarum): glmS (Q88YE7)
- Lactococcus lactis subsp. lactis (strain IL1403) (Streptococcus lactis): glmS (Q9CGT6)
- Legionella pneumophila (strain Lens): glmS (Q5WSX8)
- Legionella pneumophila (strain Paris): glmS (Q5X153)
- Legionella pneumophila subsp. pneumophila (strain Philadelphia 1 / ATCC 33152 / DSM 7513): glmS (Q5ZRP4)
- Leifsonia xyli subsp. xyli (strain CTCB07): glmS (Q6AD32)
- Leptospira interrogans serogroup Icterohaemorrhagiae serovar Lai (strain 56601): glmS (Q8EZQ1)
- Leptospira interrogans serogroup Icterohaemorrhagiae serovar copenhageni (strain Fiocruz L1-130): glmS (Q72V57)
- Listeria innocua serovar 6a (strain ATCC BAA-680 / CLIP 11262): glmS (Q92DS8)
- Listeria monocytogenes serotype 4b (strain F2365): glmS (Q722H1)
- Listeria monocytogenes serovar 1/2a (strain ATCC BAA-679 / EGD-e): glmS (Q8Y915)
- Mesorhizobium japonicum (strain LMG 29417 / CECT 9101 / MAFF 303099) (Mesorhizobium loti (strain MAFF 303099)): glmS (Q98LX5)
- Methanocaldococcus jannaschii (strain ATCC 43067 / DSM 2661 / JAL-1 / JCM 10045 / NBRC 100440) (Methanococcus jannaschii): glmS (Q58815)
- Methanococcus maripaludis (strain DSM 14266 / JCM 13030 / NBRC 101832 / S2 / LL): glmS (Q6LWM9)
- Methanopyrus kandleri (strain AV19 / DSM 6324 / JCM 9639 / NBRC 100938): glmS (Q8TZ14)
- Methanosarcina acetivorans (strain ATCC 35395 / DSM 2834 / JCM 12185 / C2A): glmS (Q8TLL3)
- Methanosarcina mazei (strain ATCC BAA-159 / DSM 3647 / Goe1 / Go1 / JCM 11833 / OCM 88) (Methanosarcina frisia): glmS (Q8Q038)
- Methanothermobacter thermautotrophicus (strain ATCC 29096 / DSM 1053 / JCM 10044 / NBRC 100330 / Delta H) (Methanobacterium thermoautotrophicum): glmS (O26273)
- Mus musculus (Mouse): Gfpt1 (P47856), Gfpt2 (Q9Z2Z9)
- Mycobacterium bovis (strain ATCC BAA-935 / AF2122/97): glmS (P0A589)
- Mycobacterium leprae (strain TN): glmS (P40831)
- Mycobacterium tuberculosis (strain ATCC 25618 / H37Rv): glmS (P9WN49)
- Mycobacterium tuberculosis (strain CDC 1551 / Oshkosh): glmS (P9WN48)
- Mycolicibacterium paratuberculosis (strain ATCC BAA-968 / K-10) (Mycobacterium paratuberculosis): glmS (Q73S23)
- Mycolicibacterium smegmatis (strain ATCC 700084 / mc(2)155) (Mycobacterium smegmatis): glmS (O68956)
- Neisseria gonorrhoeae (strain ATCC 700825 / FA 1090): glmS (Q5F584)
- Neisseria meningitidis serogroup A / serotype 4A (strain DSM 15465 / Z2491): glmS (Q9JWN9)
- Neisseria meningitidis serogroup B (strain ATCC BAA-335 / MC58): glmS (Q9K1P9)
- Nostoc sp. (strain PCC 9229): glmS (O68280)
- Oceanobacillus iheyensis (strain DSM 14371 / CIP 107618 / JCM 11309 / KCTC 3954 / HTE831): glmS (Q8ETM5)
- Pasteurella multocida (strain Pm70): glmS (P57963)
- Pectobacterium atrosepticum (strain SCRI 1043 / ATCC BAA-672) (Erwinia carotovora subsp. atroseptica): glmS (Q6CYJ9)
- Photobacterium profundum (strain SS9): glmS (Q6LLH3)
- Photorhabdus laumondii subsp. laumondii (strain DSM 15139 / CIP 105565 / TT01) (Photorhabdus luminescens subsp. laumondii): glmS (Q7NA97)
- Pseudomonas aeruginosa (strain ATCC 15692 / DSM 22644 / CIP 104116 / JCM 14847 / LMG 12228 / 1C / PRS 101 / PAO1): glmS (Q9HT25)
- Pseudomonas putida (strain ATCC 47054 / DSM 6125 / CFBP 8728 / NCIMB 11950 / KT2440): glmS (Q88BX8)
- Pseudomonas syringae pv. tomato (strain ATCC BAA-871 / DC3000): glmS (Q87TT8)
- Pyrobaculum aerophilum (strain ATCC 51768 / DSM 7523 / JCM 9630 / CIP 104966 / NBRC 100827 / IM2): glmS (Q8ZTZ0)
- Pyrococcus abyssi (strain GE5 / Orsay): glmS (Q9V249)
- Pyrococcus furiosus (strain ATCC 43587 / DSM 3638 / JCM 8422 / Vc1): glmS (Q8U4D1)
- Pyrococcus horikoshii (strain ATCC 700860 / DSM 12428 / JCM 9974 / NBRC 100139 / OT-3): glmS (O57981)
- Ralstonia nicotianae (strain ATCC BAA-1114 / GMI1000) (Ralstonia solanacearum): glmS (Q8Y303)
- Rattus norvegicus (Rat): Gfpt1 (P82808), Gfpt2 (Q4KMC4)
- Rhizobium leguminosarum bv. trifolii: nodM (Q52846)
- Rhizobium leguminosarum bv. viciae: nodM (P08633)
- Rhizobium meliloti (Ensifer meliloti) (Sinorhizobium meliloti): nodM (P25195)
- Rhizobium meliloti (strain 1021) (Ensifer meliloti) (Sinorhizobium meliloti): glmS (Q92PS4), nodM (Q92ZK3)
- Saccharomyces cerevisiae (strain ATCC 204508 / S288c) (Baker's yeast): GFA1 (P14742), YMR084W (A2P2R3)
- Saccharomyces cerevisiae (strain JAY291) (Baker's yeast): C1Q_01026 (C7GL41)
- Saccharomyces cerevisiae (strain Lalvin EC1118 / Prise de mousse) (Baker's yeast): EC1118_1M3_2520g (C8ZET7)
- Saccharomyces cerevisiae (strain RM11-1a) (Baker's yeast): SCRG_01975 (B3LLX6)
- Saccharomyces cerevisiae (strain YJM789) (Baker's yeast): SCY_4254 (A6ZME2)
- Salmonella paratyphi A (strain ATCC 9150 / SARB42): glmS (Q5PKV9)
- Salmonella typhi: glmS (Q8Z2Q2)
- Salmonella typhimurium (strain LT2 / SGSC1412 / ATCC 700720): glmS (Q8ZKX1)
- Schizosaccharomyces pombe (strain 972 / ATCC 24843) (Fission yeast): SPBC12C2.11 (Q09740)
- Shewanella oneidensis (strain ATCC 700550 / JCM 31522 / CIP 106686 / LMG 19005 / NCIMB 14063 / MR-1): glmS (Q8CX33)
- Shigella flexneri: glmS (Q83IY4)
- Shouchella clausii (strain KSM-K16) (Alkalihalobacillus clausii): glmS (Q5WLG7)
- Sphingobium yanoikuyae (Sphingomonas yanoikuyae): glmS (Q56206)
- Staphylococcus aureus (strain COL): glmS (Q5HE49)
- Staphylococcus aureus (strain MRSA252): glmS (Q6GES3)
- Staphylococcus aureus (strain MSSA476): glmS (Q6G7F8)
- Staphylococcus aureus (strain MW2): glmS (Q8NVE6)
- Staphylococcus aureus (strain Mu50 / ATCC 700699): glmS (P64227)
- Staphylococcus aureus (strain N315): glmS (P64228)
- Staphylococcus epidermidis (strain ATCC 12228 / FDA PCI 1200): glmS (Q8CRL1)
- Staphylococcus epidermidis (strain ATCC 35984 / DSM 28319 / BCRC 17069 / CCUG 31568 / BM 3577 / RP62A): glmS (Q5HM69)
- Streptococcus agalactiae serotype III (strain NEM316): glmS (Q8E5P8)
- Streptococcus agalactiae serotype V (strain ATCC BAA-611 / 2603 V/R): glmS (Q8DZZ7)
- Streptococcus mutans serotype c (strain ATCC 700610 / UA159): glmS (Q8DTY0)
- Streptococcus pneumoniae (strain ATCC BAA-255 / R6): glmS (Q8DRA8)
- Streptococcus pneumoniae serotype 4 (strain ATCC BAA-334 / TIGR4): glmS (Q97SQ9)
- Streptococcus pyogenes serotype M1: glmS (Q99ZD3)
- Streptococcus pyogenes serotype M18 (strain MGAS8232): glmS (Q8P0S7)
- Streptococcus pyogenes serotype M3 (strain ATCC BAA-595 / MGAS315): glmS (P0DB32)
- Streptococcus pyogenes serotype M3 (strain SSI-1): glmS (P0DB33)
- Streptococcus pyogenes serotype M6 (strain ATCC BAA-946 / MGAS10394): glmS (Q5XBV6)
- Streptomyces coelicolor (strain ATCC BAA-471 / A3(2) / M145): glmS (O86781)
- Sulfolobus acidocaldarius (strain ATCC 33909 / DSM 639 / JCM 8929 / NBRC 15157 / NCIMB 11770): glmS (Q4J6D9)
- Sulfurisphaera tokodaii (strain DSM 16993 / JCM 10545 / NBRC 100140 / 7) (Sulfolobus tokodaii): glmS (F9VPA4)
- Symbiobacterium thermophilum (strain DSM 24528 / JCM 14929 / IAM 14863 / T): glmS (Q67T12)
- Synechocystis sp. (strain ATCC 27184 / PCC 6803 / Kazusa): glmS (P72720)
- Thermococcus kodakarensis (strain ATCC BAA-918 / JCM 12380 / KOD1) (Pyrococcus kodakaraensis (strain KOD1)): glmS (Q5JH71)
- Thermosynechococcus vestitus (strain NIES-2133 / IAM M-273 / BP-1): glmS (Q8DJI6)
- Thermotoga maritima (strain ATCC 43589 / DSM 3109 / JCM 10099 / NBRC 100826 / MSB8): glmS (Q9WXZ5)
- Thermus thermophilus (strain ATCC 27634 / DSM 579 / HB8): glmS (Q56213)
- Thermus thermophilus (strain ATCC BAA-163 / DSM 7039 / HB27): glmS (Q72HF4)
- Treponema pallidum (strain DSM 117211 / Nichols): glmS (O83833)
- Tropheryma whipplei (strain TW08/27) (Whipple's bacillus): glmS (Q83IA1)
- Tropheryma whipplei (strain Twist) (Whipple's bacillus): glmS (Q83FU2)
- Vibrio cholerae serotype O1 (strain ATCC 39315 / El Tor Inaba N16961): glmS (Q9KUM8)
- Vibrio parahaemolyticus serotype O3:K6 (strain RIMD 2210633): glmS (Q87SR3)
- Vibrio vulnificus (strain CMCP6): glmS (Q8DEF3)
- Vibrio vulnificus (strain YJ016): glmS (Q7MP62)
- Wigglesworthia glossinidia brevipalpis: glmS (Q8D3J0)
- Xanthomonas campestris pv. campestris (strain ATCC 33913 / DSM 3586 / NCPPB 528 / LMG 568 / P 25): glmS (Q8PCY1)
- Xanthomonas citri pv. citri (strain 306): glmS (Q8PGH9)
- Xylella fastidiosa (strain 9a5c): glmS (Q9PH05)
- Xylella fastidiosa (strain Temecula1 / ATCC 700964): glmS (Q87F28)
- Yersinia pestis: glmS (Q8Z9S8)
- Yersinia pseudotuberculosis serotype I (strain IP32953): glmS (Q663R1)
- Zymomonas mobilis subsp. mobilis (strain ATCC 31821 / ZM4 / CP4): glmS (Q5NRH4)
